Pathway figure: Expression profiling of proteome reveals co-expression clusters and functional modules in HCC
Paper: Integrative module analysis of HCC gene expression landscapes. Hongshi Li, et al. Exp Ther Med. 2020 Mar;19(3):1779-1788. PMC7027144, F3
Automatic matches of the figure's words to Homo sapiens gene names (unchecked): NCAPG, DBF4, STMN1, GINS1, MCM7, MGMT, PEA15, CTSO, ZWINT, ACADM, ACADS, ACADL

Caption: Expression profiling of proteome reveals co-expression clusters and functional modules in HCC. (A) Distribution of modules size. Modules were identified by the superimposition of proteins in HCC onto the PPI network. The numbers of members from each module are exhibited in the figure. (B) Five interconnected modules of cell cycle derived from HCC, presenting the protein names and representative functional terms. (C) Allocation of 121 modules. Each node represents the individual module and their interactions by the module size. Edges connect modules that share PPIs. Boxed modules are further enlarged in (B) and (D). (D) Modules of DNA replication, epoxygenase P450 pathway, fatty acid beta-oxidation using acyl-CoA dehydrogenase and long-chain fatty acid biosynthetic process derived from HCC. HCC, hepatocellular carcinoma; PPI, protein-protein interaction.
